Caption: Metabolic pathways analysis revealing differentially altered pathways due to PGPR treatment. (A) A metabolome view indicating all the matched pathways arranged by p-values (pathway enrichment analysis) on the y-axis, and the pathway impact values (pathway topology analysis) on the x-axis, with the numbers corresponding to the mapped pathways listed in Supplementary Table . The node colour is based on the p-value and the node radius is defined by the pathway impact values. The latter is the cumulative percentage from the matched metabolite nodes. (B) Topology map of glycine, serine and threonine metabolism displaying altered amino acids in response to PGPR treatment. Abbreviations: Bet; Betaine, Asp; Aspartic acis, Thr; Threonine, Ser; Serine, Gly; Glycine, and Trp; Tryptophan. As mentioned in the experimental section, this infographics (with both A and B components) is an output from pathway analyses performed using the MetaboAnlyst bioinformatics suite.
Paper: Molecular mechanisms associated with microbial biostimulant-mediated growth enhancement, priming and drought stress tolerance in maize plants. Motseoa Lephatsi, et al. Sci Rep. 2022;12:10450. PMC9213556, F2
Pathway figure: Molecular mechanisms associated with microbial biostimulant-mediated growth enhancement, priming and drought stress tolerance in maize plants
